During neurodegeneration, critical pro-inflammatory and oxidative molecular pathways are involved in the occurrence of neurodegenerative conditions
Polyphenols, Alkaloids, and Terpenoids Against Neurodegeneration: Evaluating the Neuroprotective Effects of Phytocompounds Through a Comprehensive Review of the Current Evidence. Enzo Pereira de Lima, et al. Metabolites. 2025 Feb;15(2). PMC11857241, F1

During neurodegeneration, critical pro-inflammatory and oxidative molecular pathways are involved in the occurrence of neurodegenerative conditions. However, protective anti-inflammatory and antioxidant pathways may improve neurofunction. Imbalances between these two sets of events may predispose to protein deposition and diseases related to the brain. Ginkgolides are essential in combating various inflammatory substances such as, for example, nitric oxide, prostaglandin E2 (PGE2), tumor necrosis factor-alpha (TNF-α), Interleukin-6 (IL-6), interleukin-1beta (IL-1β), cyclooxygenase-2 (COX-2), 5-lipoxygenase (5-LOX), and nuclear factor kappa-light-chain-enhancer of activated B cells (NF-κB). Furthermore, it also inhibits adhesion factors such as intercellular adhesion molecule 1 (ICAM-1) and vascular cell adhesion molecule 1 (VCAM-1), reducing inflammatory processes in the brain, as these are essential factors for the action of defense cells. Curcumin, in turn, reduces reactive oxygen species (ROS) formation through the activation of the nuclear factor erythroid-2 related factor 2/heme oxygenase (Nrf2/HO-1) signaling pathway, which eliminates free radicals and positively modulates the regulation of silent mating type 2 homolog 1 (SIRT1) information, preventing neurodegeneration and neuroinflammation. Finally, limonene can attenuate locomotor deficits in Parkinson’s disease (PD) by inhibiting rotenone (ROT), which, when expressed, induces the inhibition of complex-1 of the mitochondrial electron transport chain, causing a syndrome replicating PD’s neuropathological and behavioral symptoms. It also inhibits abnormal protein deposition, preventing mitochondrial function impairments and inducing apoptosis of abnormal cells

Possible Homo sapiens genes, matched automatically to the figure's text: TNF, ICAM1, VCAM1, SIRT1
